mono-ADP-ribosyltransferase C3 (EC 2.4.2.-): catalytic mechanism

Clostridium boltulinum C3 exoenzyme catalyses the transfer of the ADP-ribose moiety of NAD onto asparagine 41 of the small GTP-binding protein Rho. This ADP-ribosylation inactivates Rho, blocking Rho activity in regulating the cytoskeleton and leading to cytoskeleton depolymerisation. The protein synthesis inhibitors (inactivate the eukaryotic elongation factor 2 eEF2) diptheria toxin from Corynebacterium diphtheriae and exotoxin A (ETA) from Pseudomonas aeruginosa are also ADP-ribosyltransferases, contain a conserved Glu and thought to proceed through the same catalytic mechanism.
Reference protein: Mono-ADP-ribosyltransferase C3, C3 (P15879) of Clostridium botulinum D phage (Clostridium botulinum D bacteriophage)
Reaction: asparagine residue (CHEBI:32664) + NAD(1-) (CHEBI:57540) => nicotinamide (CHEBI:17154) + hydron (CHEBI:15378) + [protein]-N-ADP-D-ribosyl-L-asparagine (CHEBI:137462)

Catalytic residues:
- Ser174 (Ser174 in PDB 1g24 chain A, CATH 3.90.176.10): electrostatic stabiliser, polar interaction
- Glu214 (Glu214 in PDB 1g24 chain A, CATH 3.90.176.10): electrostatic stabiliser, polar interaction, proton acceptor, proton donor

Mechanism proposal 1 (rating 3 of 3): The reaction requires loss of the nicotinamide moiety of NAD and attack on the C1' of ribose by Asn 41 (thought to be activated by Glu214) of Rho in an Sn1 like mechanism. The oxocarbenium ion intermediate is thought to be stabilised by Glu 214, which forms a hydrogen bond to the ribose 2' OH group and also Ser174. Out of the two mechanism proposals, this is more favoured due to mutagenesis experiments of Glu214 uncoupling the glycohydrolytic and transferase reactions. It is thought Exotoxin A and the Diphtheria toxin share the same catalytic mechanism as the C3 exoenzyme.
Step 1. Glycosidic bond cleavage resulting in an oxocarbenium intermediate, stabilised by Glu214 and Ser174.
Step 2. Nucleophilic attack by Asn41 on the Rho protein. Glu214 is proposed to deprotonate the arginine to increase it's nucleophilicity.
Step 3. Glu214 is deprotonated by a water molecule.
Chemical components: bimolecular nucleophilic addition, intermediate terminated, inferred reaction step, overall product formed, native state of enzyme regenerated, intermediate formation, heterolysis, overall reactant used, elimination (not covered by the Ingold mechanisms), proton transfer
References: Crystal structure and novel recognition motif of Rho ADP-ribosylating C3 exoenzyme from Clostridium botulinum: structural insights for recognition specificity and catalysis (PMID:11114250); A family of killer toxins. Exploring the mechanism of ADP-ribosylating toxins. (PMID:16956368); Exchange of glutamine-217 to glutamate of Clostridium limosum exoenzyme C3 turns the asparagine-specific ADP-ribosyltransferase into an arginine-modifying enzyme. (PMID:16411778); Elucidation of eukaryotic elongation factor-2 contact sites within the catalytic domain of Pseudomonas aeruginosa exotoxin A (PMID:14733615); Exotoxin A–eEF2 complex structure indicates ADP ribosylation by ribosome mimicry (PMID:16107839); Crystal Structure of Nucleotide-Free Diphtheria Toxin†,‡ (PMID:9012663); Active-site mutations of diphtheria toxin: effects of replacing glutamic acid-148 with aspartic acid, glutamine, or serine (PMID:1980208)

Mechanism proposal 2 (rating 2 of 3): In an Sn2 manner, Asn41 is deprotonated and acts as a nucleophile, attacking C1 of the ribose sugar to generate an oxocarbenium ion like transition state. Glu214 hydrogen bonding to the nicotinamide ribose 2' OH increases the ring's electronegativity, stabilising the oxocarbenium ion thus facilitating glycosidic bond cleavage. The phosphates of NAD itself potentially increase the electrophilicity of C1 due to withdrawing electrons from the nicotinamide ring.
Step 1. Glu214 is proposed to deprotonate Asn41 so that Asn41 nucleophilically attacks the C1 on the ribose ring.
Step 2. Glu214 is deprotonated by a water molecule.
Chemical components: inferred reaction step, overall product formed, bimolecular nucleophilic substitution, native state of enzyme regenerated, overall reactant used, proton transfer
References: A family of killer toxins. Exploring the mechanism of ADP-ribosylating toxins. (PMID:16956368); Crystal structure and novel recognition motif of Rho ADP-ribosylating C3 exoenzyme from Clostridium botulinum: structural insights for recognition specificity and catalysis (PMID:11114250)
